A KEGG ortholog group

[Pathways]
* Ribosome biogenesis in eukaryotes (map03008)

[Functional classification]
* KEGG Orthology (KO) > Brite Hierarchies > Protein families: genetic information processing > Ribosome biogenesis
* KEGG Orthology (KO) > Brite Hierarchies > Protein families: genetic information processing > Transfer RNA biogenesis
* KEGG Orthology (KO) > Brite Hierarchies > Protein families: genetic information processing > Mitochondrial biogenesis
* Enzymes > 3. Hydrolases > 3.1  Acting on ester bonds > 3.1.26  Endoribonucleases producing 5'-phosphomonoesters > 3.1.26.5  ribonuclease P
* Ribosome biogenesis > Eukaryotic type > Pre-60S particles > RNases > RNase MRP
* Transfer RNA biogenesis > Eukaryotic type > 5'processing factors > Ribonucrease P
* Mitochondrial biogenesis > Mitochondrial DNA transcription, translation, and replication factors > Mitochondrial transcription and translation factors > RNase MRP

The ortholog described above: ribonuclease P/MRP protein subunit POP8
KEGG ortholog K14528
Symbol: POP8
EC: 3.1.26.5

[Genes in model organisms]
* Saccharomyces cerevisiae (budding yeast): POP8
* Schizosaccharomyces pombe (fission yeast): pop8

[Cross-references]
* GO: 0004526

[References]
* Chamberlain JR et al. Purification and characterization of the nuclear RNase P holoenzyme complex reveals extensive subunit overlap with RNase MRP. Genes Dev 12:1678-90 (1998) PMID:9620854
